Candidate Homo sapiens genes, from OCR of the figure and alias matching: IFNAR1, IFNAR2, IL13, STAT1, CLEC7A, INPP5D, PTPN11, EPHB2, MAPK1, MAPK3, SYK, DECR1, PIK3CA, PIK3CB, PIK3CD, PIK3CG, PIK3R3, PIK3R4, PIK3R5, PIK3R6, PIK3R1, PIK3R2

Caption: Complex signaling pathways downstream Dectin-1 leading to ROS production. The generation of ROS after Dectin-1 engagement is a relevant event. Different signaling pathways are involved in this process leading to the activation of the NADPH oxidase as a central hub. The uptake of large particulate Dectin-1 ligands triggers a Syk-independent, PI3K-dependent pathway. An alternative Syk/SHP-2/ERK pathway can be also triggered, which can be regulated by the SHIP-1 phosphatase. IFN-IIIs are produced in vivo in response to Aspergillus fumigatus in a Dectin-1-dependent manner, although their cellular source has not been addressed (represented by dotted lines). These IFN-IIIs are recognized by their specific receptor (IFN-λR), triggering a not fully described STAT1-mediated pathway, that ends up with ROS production. The mitochondrial metabolism also contributes to generate ROS in response to Dectin-1 ligands. In addition to the well-described microbicidal role of ROS, they can act as second messenger signals, exemplified in this figure by the activation of the inflammasome, leading to the processing of pro-IL-1β into bioactive IL-1β.
Paper: Dectin-1 Signaling Update: New Perspectives for Trained Immunity. Pablo Mata-Martínez, et al. Front Immunol. 2022;13:812148. PMC8882614, F2
Pathway figure: Dectin-1 Signaling Update: New Perspectives for Trained Immunity
